Cytochrome c oxidase subunit 1 (gene COXI, UniProt A5YMR7, BMDBP00058)

Organism: Bos taurus
Type: enzyme
General function: Energy production and conversion
Specific function: Cytochrome c oxidase is the component of the respiratory chain that catalyzes the reduction of oxygen to water. Subunits 1-3 form the functional core of the enzyme complex. CO I is the catalytic subunit of the enzyme. Electrons originating in cytochrome c are transferred via the copper A center of subunit 2 and heme A of subunit 1 to the bimetallic center formed by heme A3 and copper B.

Pathways:
Energy metabolism; Oxidative phosphorylation

Associated metabolites:
Copper; Iron; Heme